IMP biosynthesis via de novo pathway in Rickettsia bellii (strain RML369-C)

Class: Purine metabolism

Sub-pathway: 5-amino-1-(5-phospho-D-ribosyl)imidazole-4-carboxamide from 5-amino-1-(5-phospho-D-ribosyl)imidazole-4-carboxylate
Step 1 of 2: Phosphoribosylaminoimidazole-succinocarboxamide synthase, gene purC (RBE_0534), UniProt Q1RJ49, EC 6.3.2.6
  5-amino-1-(5-phospho-D-ribosyl)imidazole-4-carboxylate + L-aspartate + ATP = (2S)-2-[5-amino-1-(5-phospho-beta-D-ribosyl)imidazole-4-carboxamido]succinate + ADP + phosphate + 2 H(+) [RHEA:22628]
  Evidence for the pathway: by sequence model
